# Organellar-targeting Adaptor Protein Complex (O-APC)
Organism: Homo sapiens
Source: TCDB, family

Members (17):
- AP1B1, AP1G1, AP1M1, AP1S1, AP2A1, AP2A2, AP2B1, AP2M1, AP2S1, AP4B1, AP4E1, AP4M1, AP4S1, GGA1, GGA3, TEPSIN, TOM1